# Cdh23-Myo1c complex

Organism: Mus musculus
Source: CORUM
Cell line: ear
Purification: coimmunoprecipitation
Reference: PMID 15057245

CDH23 and myosin-1c cooperate to regulate the activity of mechanically gated ion channels in hair cells.

Subunits (2):
- Cdh23 (cadherin related 23 (otocadherin)): Cadherin-23
- Myo1c (myosin IC): Unconventional myosin-Ic

Functions: ion channel activity
